mandelate degradation I (MetaCyc pathway; reactions matched in BKMS-react)

1. (S)-mandelate = (R)-mandelate
   enzyme: mandelate racemase (EC 5.1.2.2)
   note: natural substrates
   ids: KEGG R03791; MetaCyc MANDELATE-RACEMASE-RXN; BRENDA BR29120
2. (S)-mandelate + acceptor = phenylglyoxylate + reduced acceptor
   enzyme: (S)-2-hydroxy-acid oxidase (EC 1.1.3.15) [Homo sapiens HAO1, HAO2; Mus musculus Hao1, Hao2; Arabidopsis thaliana GLO1, GLO2, GLO5, GLO4, GLO3]; (S)-mandelate dehydrogenase (EC 1.1.99.31); (S)-2-hydroxycarboxylate dehydrogenase (EC 1.1.99.B9)
   note: natural substrates
   ids: KEGG R03793; MetaCyc MANDELATE-DEHYDROGENASE-RXN; SABIO-RK 3551; BRENDA BR48767
3. an aromatic aldehyde + NAD+ + H2O = an aromatic acid + NADH + H+
   enzyme: aminobutyraldehyde dehydrogenase (EC 1.2.1.19) [Homo sapiens ALDH1A1, ALDH9A1, ALDH2; Mus musculus Aldh1a1, Aldh9a1, Aldh2; Escherichia coli K-12 patD, puuC; Arabidopsis thaliana ALDH10A8, ALDH10A9]; succinate-semialdehyde dehydrogenase (NAD+) (EC 1.2.1.24) [Homo sapiens ALDH2, ALDH5A1; Mus musculus Aldh2, Aldh5a1; Escherichia coli K-12 puuC; Arabidopsis thaliana ALDH5F1]; benzaldehyde dehydrogenase (NAD+) (EC 1.2.1.28) [Homo sapiens ALDH1A1, ALDH1B1, ALDH3A1, ALDH3B1; Mus musculus Aldh1a1, Aldh1b1, Aldh3a1, Aldh3b1; Bacillus subtilis subsp. subtilis str. 168 yfmT]; aryl-aldehyde dehydrogenase (EC 1.2.1.29); aldehyde dehydrogenase (NAD+) (EC 1.2.1.3) [Homo sapiens ALDH1A1, ALDH1B1, ALDH3A2, ALDH3B2, ALDH7A1, ALDH9A1, ALDH2; Mus musculus Aldh1a1, Aldh1a7, Aldh1b1, Aldh3a2, Aldh3b2, Aldh3b3, Aldh7a1, Aldh9a1, Aldh2; Saccharomyces cerevisiae S288C ALD2, ALD3, HFD1; Arabidopsis thaliana ALDH22A1, ALDH2B4, ALDH2B7, ALDH2C4, ALDH3F1, ALDH3H1, ALDH3I1, ALDH7B4; Bacillus subtilis subsp. subtilis str. 168 ywdH, aldX, dhaS, aldY]; L-aminoadipate-semialdehyde dehydrogenase (EC 1.2.1.31) [Homo sapiens ALDH7A1; Mus musculus Aldh7a1; Saccharomyces cerevisiae S288C LYS2]; retinal dehydrogenase (EC 1.2.1.36) [Homo sapiens ALDH1A1, ALDH1A2, ALDH1A3, ALDH1B1, ALDH2; Mus musculus Aldh1a1, Aldh1a2, Aldh1a3, Aldh1b1, Aldh2]; long-chain-aldehyde dehydrogenase (EC 1.2.1.48) [Homo sapiens ALDH3B1, ALDH3B2; Mus musculus Aldh3b1, Aldh3b2]; aldehyde dehydrogenase [NAD(P)+] (EC 1.2.1.5) [Homo sapiens ALDH3A1, ALDH3B1; Mus musculus Aldh3a1, Aldh3b1; Saccharomyces cerevisiae S288C ALD4]; 4-hydroxybenzaldehyde dehydrogenase (NAD+) (EC 1.2.1.64) [Saccharomyces cerevisiae S288C HFD1]; salicylaldehyde dehydrogenase (EC 1.2.1.65); vanillin dehydrogenase (EC 1.2.1.67) [Bacillus subtilis subsp. subtilis str. 168 yfmT]; fluoroacetaldehyde dehydrogenase (EC 1.2.1.69); aldehyde ferredoxin oxidoreductase (EC 1.2.7.5); alcohol dehydrogenase (EC 1.1.1.1) [Homo sapiens ADH1A, ADH1B, ADH1C, ADH6, ADH7, ADH5; Mus musculus Adh1, Adh7, Adh5; Saccharomyces cerevisiae S288C ADH1, ADH2, ADH3, ADH4, ADH5, SFA1; Escherichia coli K-12 yiaY, adhE, adhP, eutG, frmA; Arabidopsis thaliana ADH1, At1g22430, At1g22440, At1g32780, At1g64710, At4g22110, At5g24760, At5g42250, ADH2]
   note: general reaction; natural substrates
   ids: KEGG R01419,R01486; MetaCyc ARYL-ALDEHYDE-DEHYDROGENASE-RXN,BENZALDEHYDE-DEHYDROGENASE-NAD+-RXN; SABIO-RK 1606; BRENDA BR29397,BR36777
4. phenylglyoxylate = benzaldehyde + CO2
   enzyme: pyruvate decarboxylase (EC 4.1.1.1) [Arabidopsis thaliana PDC1, PDC2, PDC3, PDC4]; benzoylformate decarboxylase (EC 4.1.1.7); branched-chain-2-oxoacid decarboxylase (EC 4.1.1.72) [Saccharomyces cerevisiae S288C ARO10, PDC1, PDC5, PDC6, THI3]; indolepyruvate decarboxylase (EC 4.1.1.74) [Saccharomyces cerevisiae S288C ARO10, PDC1, PDC5, PDC6]
   note: natural substrates
   ids: KEGG R01764; MetaCyc BENZOYLFORMATE-DECARBOXYLASE-RXN; SABIO-RK 1863; BRENDA BR331
5. benzaldehyde + NADP+ + H2O = benzoate + NADPH + H+
   enzyme: succinate-semialdehyde dehydrogenase [NAD(P)+] (EC 1.2.1.16) [Saccharomyces cerevisiae S288C UGA2; Escherichia coli K-12 sad]; aminobutyraldehyde dehydrogenase (EC 1.2.1.19) [Homo sapiens ALDH1A1, ALDH9A1, ALDH2; Mus musculus Aldh1a1, Aldh9a1, Aldh2; Escherichia coli K-12 patD, puuC; Arabidopsis thaliana ALDH10A8, ALDH10A9]; succinate-semialdehyde dehydrogenase (NAD+) (EC 1.2.1.24) [Homo sapiens ALDH2, ALDH5A1; Mus musculus Aldh2, Aldh5a1; Escherichia coli K-12 puuC; Arabidopsis thaliana ALDH5F1]; benzaldehyde dehydrogenase (NAD+) (EC 1.2.1.28) [Homo sapiens ALDH1A1, ALDH1B1, ALDH3A1, ALDH3B1; Mus musculus Aldh1a1, Aldh1b1, Aldh3a1, Aldh3b1; Bacillus subtilis subsp. subtilis str. 168 yfmT]; aldehyde dehydrogenase (NAD+) (EC 1.2.1.3) [Homo sapiens ALDH1A1, ALDH1B1, ALDH3A2, ALDH3B2, ALDH7A1, ALDH9A1, ALDH2; Mus musculus Aldh1a1, Aldh1a7, Aldh1b1, Aldh3a2, Aldh3b2, Aldh3b3, Aldh7a1, Aldh9a1, Aldh2; Saccharomyces cerevisiae S288C ALD2, ALD3, HFD1; Arabidopsis thaliana ALDH22A1, ALDH2B4, ALDH2B7, ALDH2C4, ALDH3F1, ALDH3H1, ALDH3I1, ALDH7B4; Bacillus subtilis subsp. subtilis str. 168 ywdH, aldX, dhaS, aldY]; retinal dehydrogenase (EC 1.2.1.36) [Homo sapiens ALDH1A1, ALDH1A2, ALDH1A3, ALDH1B1, ALDH2; Mus musculus Aldh1a1, Aldh1a2, Aldh1a3, Aldh1b1, Aldh2]; aldehyde dehydrogenase (NADP+) (EC 1.2.1.4) [Saccharomyces cerevisiae S288C ALD5, ALD6; Escherichia coli K-12 aldB]; aldehyde dehydrogenase [NAD(P)+] (EC 1.2.1.5) [Homo sapiens ALDH3A1, ALDH3B1; Mus musculus Aldh3a1, Aldh3b1; Saccharomyces cerevisiae S288C ALD4]; benzaldehyde dehydrogenase (NADP+) (EC 1.2.1.7) [Homo sapiens ALDH3A1, ALDH3B1; Mus musculus Aldh3a1, Aldh3b1]; succinate-semialdehyde dehydrogenase (NADP+) (EC 1.2.1.79) [Escherichia coli K-12 gabD; Bacillus subtilis subsp. subtilis str. 168 gabD]; cinnamyl-alcohol dehydrogenase (EC 1.1.1.195) [Arabidopsis thaliana CAD1, CAD2, CAD3, CAD4, CAD5, CAD6, CAD7, CAD8, CAD9]
   note: natural substrates
   ids: KEGG R01420; MetaCyc BENZALDEHYDE-DEHYDROGENASE-NADP+-RXN; SABIO-RK 1607; BRENDA BR29424
Gene names in square brackets are Swiss-Prot proteins with that EC number.